Curated chemical-gene interactions, Comparative Toxicogenomics Database
Organism: Homo sapiens

The compound results in increased expression of mRNA:
- TNF (PMID 21354485)

The compound results in increased secretion of protein:
- TNF (PMID 21354485)

Interactions in context:
- the compound inhibits the reaction [lipopolysaccharide, Escherichia coli O111 B4 results in increased expression of TNF mRNA] (PMID 21354485)

Compound: 2,3-dialdehydocellulose (MeSH C058684)
